# Aleplasinin (USAN/INN)
KEGG drug D08656

Properties:
Formula: C28H27NO3
Exact mass: 425.1991
Mol weight: 425.52

Efficacy:
Dementia therapeutic agent, Plasminogen activator inhibitor-1 (PAI1) inhibitor

Targets:
SERPINE1 (PAI1)

Pathways of the targets:
Cellular senescence (hsa04218)
Complement and coagulation cascades (hsa04610)

Classification:
Target-based classification of drugs > Peptidases and inhibitors > Peptidase inhibitors > Serpin family > SERPINE1 (PAI1)

Comment:
Treatment of Alzheimer's disease

Cross-references:
CAS: 481629-87-2
PubChem: 96025339
ChEBI: 230707
LigandBox: D08656
